MNXR167424: reaction in the MetaNetX namespace

Reaction: reduced [NADPH--hemoprotein reductase] + 19-oxotestosterone + O2 = oxidized [NADPH--hemoprotein reductase] + formate + 17beta-estradiol + H2O
Not balanced or not checked.
Compounds:
- reduced [NADPH--hemoprotein reductase] (MNXM1090405; rheaG:11964)
- 19-oxotestosterone (MNXM3143; chebi:75308), C19H26O3, charge 0, SMILES C[C@]12CC[C@H]3[C@@H](CCC4=CC(=O)CC[C@@]43C=O)[C@@H]1CC[C@@H]2O
- O2 (MNXM735438; chebi:15379), O2, charge 0, SMILES O=O
- oxidized [NADPH--hemoprotein reductase] (MNXM1090406; rheaG:11965)
- formate (MNXM39; chebi:15740), CHO2, charge -1, SMILES [H]C(=O)[O-]
- 17beta-estradiol (MNXM733896; chebi:16469), C18H24O2, charge 0, SMILES C[C@]12CC[C@@H]3C4=CC=C(O)C=C4CC[C@H]3[C@@H]1CC[C@@H]2O
- H2O (WATER; mnx:WATER), H2O, charge 0, SMILES [H]O[H]

The same reaction in each source database:
- Rhea 38187: 19-oxotestosterone + reduced [NADPH--hemoprotein reductase] + O2 = 17beta-estradiol + formate + oxidized [NADPH--hemoprotein reductase] + H2O + 2 H(+)
